Below is an illustration of the general case of sequential metabolism of substrate A to two products, primary metabolite B and secondary metabolite C
Allosteric Activation of Cytochrome P450 3A4 by α-Naphthoflavone: Branch Point Regulation Revealed by Isotope Dilution Analysis. Caleb M. Woods, et al. Biochemistry. ;50(46):10041-10051. PMC3226823, SF2

(a) Below is an illustration of the general case of sequential metabolism of substrate A to two products, primary metabolite B and secondary metabolite C. For the specific case of NR metabolism, NR = A, M1 = B, and M2 = C. The scheme assumes irreversible chemical steps and reversible binding. Equations for global analysis of NR metabolism were derived using the steady-state approximation according to the King-Altman method (). Because of the sequential nature of NR metabolism, the concentration of the [EB] species is not in rapid equilibrium; it thus depends on the catalysis rates k2 and k4, in addition to the dissociation rate constant for B, Kd,B = (k−3/k3). (b) Estimated rate constants for NR sequential metabolism with and without ANF. Catalytic rate constants are not microscopic rate constants because they include each of the rates in the P450 cycle, and so represent a flux through a pathway with multiple branching points rather than a rate constant.
